Peptidoglycan biosynthesis in Corynebacterium striatum
Subsystem of iCstr1116FB23 (BioModels MODEL2304270004), a genome-scale metabolic model of Corynebacterium striatum. It holds 5 reactions and 7 genes.

1. D-alanine-D-alanine ligase (reversible) (ALAALAr), EC 6.3.2.4
   2 D-Alanine + ATP <=> ADP + D-Alanyl-D-alanine + H+ + Phosphate  (default)
   Genes: I6I73_11645 or I6I73_01885

2. UDP-N-acetylglucosamine 1-carboxyvinyltransferase (UAGCVT), EC 2.5.1.7
   Phosphoenolpyruvate + UDP-N-acetyl-D-glucosamine => Phosphate + UDP-N-acetyl-3-O-(1-carboxyvinyl)-D-glucosamine  (default)
   Genes: I6I73_09910

3. UDP-N-acetylenolpyruvoylglucosamine reductase (UAPGR), EC 1.3.1.98
   H+ + Nicotinamide adenine dinucleotide phosphate - reduced + UDP-N-acetyl-3-O-(1-carboxyvinyl)-D-glucosamine => Nicotinamide adenine dinucleotide phosphate + UDP-N-acetylmuramate  (default)
   Genes: I6I73_06300 or I6I73_02640

4. UDP-N-acetylmuramoyl-L-alanine synthetase (UAMAS), EC 6.3.2.8
   L-Alanine + ATP + UDP-N-acetylmuramate => ADP + H+ + Phosphate + UDP-N-acetylmuramoyl-L-alanine  (default)
   Genes: I6I73_11640

5. UDP-N-acetylmuramoyl-L-alanyl-D-glutamate synthetase (UAMAGS), EC 6.3.2.9
   ATP + D-Glutamate + UDP-N-acetylmuramoyl-L-alanine => ADP + H+ + Phosphate + UDP-N-acetylmuramoyl-L-alanyl-D-glutamate  (default)
   Genes: I6I73_11625